Mouse Ext1 Ext2 PMID:21310272
Organism: Mus musculus
Type: Gene Ontology causal activity model
Gene products: Ext1, Ext2

Activities:
1. activity of Ext1 [mutant phenotype: PMID 21310272]
   is causally upstream of or within cellular response to fibroblast growth factor stimulus [mutant phenotype: PMID 21310272] (fgf-18)
2. activity of Ext1 [genetic interaction: PMID 21310272]
   is causally upstream of or within heparin proteoglycan biosynthetic process [genetic interaction: PMID 21310272] (chondrocytes, endothelial cells and fibroblasts in vitro produced shortened heparan sulfate chains)
3. activity of Ext1 [genetic interaction, mutant phenotype: PMID 21310272]
   is causally upstream of or within endochondral bone morphogenesis [genetic interaction, mutant phenotype: PMID 21310272] (compound heterozygous mice had nearly twice as many outgrowths and, more importantly, displayed stereotypic growth plate-like exostoses along their long bones)
4. activity of Ext2 [mutant phenotype: PMID 21310272]
   is causally upstream of or within cellular response to fibroblast growth factor stimulus [mutant phenotype: PMID 21310272] (FGF-18)
5. activity of Ext2 [genetic interaction: PMID 21310272]
   is causally upstream of or within heparin proteoglycan biosynthetic process [genetic interaction: PMID 21310272] (chondrocytes, endothelial cells and fibroblasts in vitro produced shortened heparan sulfate chains)
6. activity of Ext2 [genetic interaction: PMID 21310272]
   is causally upstream of or within endochondral bone morphogenesis [genetic interaction: PMID 21310272] (compound heterozygous mice had nearly twice as many outgrowths and, more importantly, displayed stereotypic growth plate-like exostoses along their long bones)